MNXR124072: tRNA pseudouridine synthase I

Reaction: a pseudouridine38-40 in tRNA (MNXM96236) = a uridine38-40 in tRNA (MNXM96237)
Mass and charge balanced.
EC numbers: 5.4.99.12 (tRNA pseudouridine(38-40) synthase)

The same reaction in each source database:
- MetaCyc TRNA-PSEUDOURIDINE-SYNTHASE-I-RXN: a uridine38-40 in tRNA => a pseudouridine38-40 in tRNA
- ModelSEED rxn27390 (tRNA pseudouridine synthase I; PSUI; TRNA-PSEUDOURIDINE-SYNTHASE-I-RXN.c; TruA; hisT (gene name); pseudouridine synthase; tRNA pseudouridine38-40 synthase; tRNA pseudouridylate synthase I; tRNA-pseudouridine synthase I; tRNA-uridine isomerase; tRNA-uridine uracilmutase; tRNA-uridine38-40 uracil mutase; transfer RNA pseudouridine synthetase; transfer ribonucleate pseudouridine synthetase): tRNA-uridine-38-40 = tRNA-pseudouridine-38-40
- ModelSEED rxn29935 (tRNA-pseudouridine synthase I; PSUI; TRNA-PSEUDOURIDINE-SYNTHASE-I-RXN.n; TruA; hisT (gene name); pseudouridine synthase; tRNA pseudouridine synthase I; tRNA pseudouridine38-40 synthase; tRNA pseudouridylate synthase I; tRNA-uridine isomerase; tRNA-uridine uracilmutase; tRNA-uridine38-40 uracil mutase; transfer RNA pseudouridine synthetase; transfer ribonucleate pseudouridine synthetase): tRNA-uridine-38-40 = tRNA-pseudouridine-38-40
- ModelSEED rxn38816 (tRNA-pseudouridine synthase I; PSUI; TRNA-PSEUDOURIDINE-SYNTHASE-I-RXN.e; TruA; hisT (gene name); pseudouridine synthase; tRNA pseudouridine synthase I; tRNA pseudouridine38-40 synthase; tRNA pseudouridylate synthase I; tRNA-uridine isomerase; tRNA-uridine uracilmutase; tRNA-uridine38-40 uracil mutase; transfer RNA pseudouridine synthetase; transfer ribonucleate pseudouridine synthetase): tRNA-uridine-38-40 = tRNA-pseudouridine-38-40
